Dual Incision in GG-NER

Organism: Homo sapiens
Source: Reactome R-HSA-5696400; GO: nucleotide-excision repair (GO:0006289)

Parent pathway: Global Genome Nucleotide Excision Repair (GG-NER)

Double incision at the damaged DNA strand excises the oligonucleotide that contains the lesion from the open bubble. The excised oligonucleotide is ~27-30 bases long. Incision 5' to the damage site, by ERCC1:ERCC4 endonuclease, precedes the incision 3' to the damage site by ERCC5 endonuclease (Staresincic et al. 2009).
References, PMID: 19279666

Steps in order:

Reaction 1: 5'- incision of DNA by ERCC1:ERCC4 in GG-NER
In global genome nucleotide excision repair (GG-NER), just like in transcription-coupled nucleotide excision repair (TC-NER), the cleavage of the damaged strand of DNA 5' to the site of damage occurs at the junction of single-stranded DNA and double-stranded DNA that is formed when the DNA duplex is unwound. The 5' incision is carried out by the ERCC1:XPF (ERCC1:ERCC4) complex and precedes the 3' incision (Staresincic et al. 2009).
Reaction: incision complex for GG-NER -> GG-NER incision complex:5'-incised damaged DNA
Location: nucleoplasm
Catalyst: incision complex for GG-NER, endonuclease activity (active unit: ERCC1:ERCC4)
Where:
  incision complex for GG-NER = complex of pre-incision complex with open DNA bubble, ERCC1:ERCC4
  pre-incision complex with open DNA bubble = complex of ERCC5, RPA heterotrimer, Open bubble-dsDNA:PAR-UV-DDB:TFIIH Core:XPA:PAR-PARP1, PAR-PARP2:CHD1L
  RPA heterotrimer = complex of RPA2, RPA1, RPA3
  Open bubble-dsDNA:PAR-UV-DDB:TFIIH Core:XPA:PAR-PARP1, PAR-PARP2:CHD1L = complex of CHD1L, PAR-DDB2:DDB1:CUL4A:RBX1, TFIIH Core, PAR-PARP1,PAR-PARP2 dimers, damaged DNA with open bubble structure, XPA
  PAR-DDB2:DDB1:CUL4A:RBX1 = complex of DDB1:PAR-DDB2, CUL4, RBX1
  DDB1:PAR-DDB2 = complex of PAR-DDB2, DDB1
  PAR-DDB2: with L-glutamyl-5-poly(ADP-ribose)
  CUL4 = any of CUL4A, CUL4B
  TFIIH Core = complex of GTF2H2, GTF2H5, ERCC2, ERCC3, GTF2H4, GTF2H1, GTF2H3
  PAR-PARP1,PAR-PARP2 dimers = complex of 2 PAR-PARP1,PAR-PARP2
  PAR-PARP1,PAR-PARP2 = any of PAR-PARP1, PAR-PARP2
  PAR-PARP1: with L-glutamyl-5-poly(ADP-ribose)
  PAR-PARP2: with L-glutamyl-5-poly(ADP-ribose)
  ERCC1:ERCC4 = complex of ERCC4, ERCC1
  GG-NER incision complex:5'-incised damaged DNA = complex of ERCC5, CHD1L, RPA heterotrimer, damaged DNA with 5' incision, PAR-DDB2:DDB1:CUL4A:RBX1, TFIIH Core, PAR-PARP1,PAR-PARP2 dimers, ERCC1:ERCC4, XPA
References, PMID: 19279666
Follows, from another pathway: Binding of ERCC1:ERCC4 (ERCC1:XPF) to pre-incision complex in GG-NER (in Formation of Incision Complex in GG-NER)
Followed by: step 2

Reaction 2: DNA polymerases delta, epsilon or kappa bind the GG-NER site
The DNA repair synthesis complex, consisting of PCNA, RFC, RPA and polymerase delta (POLD) or epsilon (POLE) complexes, or DNA translesion synthesis polymerase kappa (POLK) (Ogi et al. 2010), is formed at the nucleotide excision repair (NER) site following the incision of the damaged DNA strand 5' to the lesion by the ERCC1:ERCC4 (ERCC1:XPF) complex. 3' incision by XPG (ERCC5) is not required for the loading of the DNA polymerases and may not be required for the initiation of NER-mediated DNA synthesis (Staresincic et al. 2009). XPG and RPA promote the assembly of the DNA synthesis complex at the NER site (Mocquet et al. 2008).
Reaction: PCNA homotrimer,MonoUb:K164-PCNA homotrimer + POLD,POLE,POLK + RFC Heteropentamer + GG-NER incision complex:5'-incised damaged DNA -> GG-NER incision complex:5'-incised damaged DNA:(PCNA:POLD,POLE),(MonoUb:K164-PCNA:POLK):RPA:RFC
Location: nucleoplasm
Where:
  PCNA homotrimer,MonoUb:K164-PCNA homotrimer = any of PCNA homotrimer, MonoUb:K164-PCNA homotrimer
  PCNA homotrimer = complex of 3 PCNA
  MonoUb:K164-PCNA homotrimer = complex of 2 PCNA, MonoUb:K164-PCNA
  MonoUb:K164-PCNA = complex of MonoUb-K164-PCNA, Ubiquitin
  MonoUb-K164-PCNA: with ubiquitinylated lysine at 164
  Ubiquitin = any of RPS27A(1-76), UBA52(1-76), UBB(1-76), UBB(77-152), UBB(153-228), UBC(1-76), UBC(77-152), UBC(153-228), UBC(229-304), UBC(305-380), UBC(381-456), UBC(457-532), UBC(533-608), UBC(609-684)
  POLD,POLE,POLK = any of POLD,POLE, POLK
  POLD,POLE = any of DNA Polymerase delta tetramer, DNA polymerase epsilon
  DNA Polymerase delta tetramer = complex of POLD2, POLD4, POLD3, POLD1
  DNA polymerase epsilon = complex of POLE2, POLE4, POLE, POLE3
  RFC Heteropentamer = complex of RFC3, RFC1, RFC5, RFC2, RFC4
  GG-NER incision complex:5'-incised damaged DNA:(PCNA:POLD,POLE),(MonoUb:K164-PCNA:POLK):RPA:RFC = complex of ERCC5, (PCNA:POLD,POLE), (MonoUb:K164-PCNA:POLK):RPA:RFC, CHD1L, damaged DNA with 5' incision, PAR-DDB2:DDB1:CUL4A:RBX1, TFIIH Core, PAR-PARP1,PAR-PARP2 dimers, ERCC1:ERCC4, XPA
  (PCNA:POLD,POLE), (MonoUb:K164-PCNA:POLK):RPA:RFC = complex of RPA heterotrimer, RFC Heteropentamer, (PCNA:POLD,POLE),(MonoUb:K164-PCNA:POLK)
  (PCNA:POLD,POLE),(MonoUb:K164-PCNA:POLK) = any of PCNA:POLD,POLE, MonoUb:K164-PCNA homotrimer:POLK
  PCNA:POLD,POLE = complex of PCNA homotrimer, POLD,POLE
  MonoUb:K164-PCNA homotrimer:POLK = complex of MonoUb:K164-PCNA homotrimer, POLK
References, PMID: 18079701, 19279666, 20227374
Followed by: step 3

Reaction 3: 3'-incision of DNA by ERCC5 (XPG) in GG-NER
In global genome nucleotide excision repair (GG-NER), as well as transcription-coupled nucleotide excision repair (TC-NER), the cleavage of the damaged DNA strand 3' to the site of damage is carried out by a DNA endonuclease XPG (ERCC5). While the DNA repair synthesis may be initiated prior to the 3' incision (Staresincic et al. 2009), the components of the incision complex probably dissociate from the NER site shortly after the replicative complex assembly and 3' incision (Overmeer et al. 2011). The exception is the RPA heterotrimer, which is a constituent of the DNA synthesis complex, and also coats the undamaged DNA strand, thereby protecting it from endonucleolytic cleavage.
Reaction: GG-NER incision complex:5'-incised damaged DNA:(PCNA:POLD,POLE),(MonoUb:K164-PCNA:POLK):RPA:RFC -> ERCC5 + CHD1L + PAR-DDB2:DDB1:CUL4A:RBX1 + TFIIH Core + PAR-PARP1,PAR-PARP2 dimers + (PCNA:POLD,POLE), (MonoUb:K164-PCNA:POLK):RPA:RFC:Incised DNA without lesion + ERCC1:ERCC4 + XPA + excised DNA fragment with lesion
Location: nucleoplasm
Catalyst: GG-NER incision complex:5'-incised damaged DNA:(PCNA:POLD,POLE),(MonoUb:K164-PCNA:POLK):RPA:RFC, DNA endonuclease activity (active unit: ERCC5)
Where:
  (PCNA:POLD,POLE), (MonoUb:K164-PCNA:POLK):RPA:RFC:Incised DNA without lesion = complex of (PCNA:POLD,POLE), (MonoUb:K164-PCNA:POLK):RPA:RFC, incised DNA without lesion
References, PMID: 19279666, 21282463
Leads on, in another pathway, to: Repair DNA synthesis of ~27-30 bases long patch by POLD, POLE or POLK in GG-NER (in Gap-filling DNA repair synthesis and ligation in GG-NER)

Participating genes (41): CHD1L, CUL4A, CUL4B, DDB1, DDB2, ERCC1, ERCC2, ERCC3, ERCC4, ERCC5, GTF2H1, GTF2H2, GTF2H3, GTF2H4, GTF2H5, PARP1, PARP2, PCNA, POLD1, POLD2, POLD3, POLD4, POLE, POLE2, POLE3, POLE4, POLK, RBX1, RFC1, RFC2, RFC3, RFC4, RFC5, RPA1, RPA2, RPA3, RPS27A, UBA52, UBB, UBC, XPA